Pathway: dUMP biosynthesis
Organism: Bifidobacterium longum subsp. infantis (strain ATCC 15697 / DSM 20088 / JCM 1222 / NCTC 11817 / S12)

Class: Pyrimidine metabolism

Sub-pathway: dUMP from dCTP
Step 1 of 1: dCTP deaminase, dUMP-forming, gene dcd (Blon_2465), UniProt B7GPC4, EC 3.5.4.30
  dCTP + 2 H2O = dUMP + NH4(+) + diphosphate [RHEA:19205]
  Evidence for the pathway: by sequence model

Sub-pathway: dUMP from dCTP (dUTP route)
Step 2 of 2: Deoxyuridine 5'-triphosphate nucleotidohydrolase, gene dut (Blon_0970), UniProt B7GQI9, EC 3.6.1.23
  dUTP + H2O = dUMP + diphosphate + H(+) [RHEA:10248]
  Cofactors: Mg(2+)
  Evidence for the pathway: by sequence model
